Phospholipase C, beta 1 (1-phosphatidylinositol 4,5-bisphosphate phosphodiesterase beta-1, PLCB1, UniProt Q9NQ66)

Organism: Homo sapiens
Cofactors: Calcium
EC: 3.1.4.11

Function
The production of the second messenger molecules diacylglycerol (DAG) and inositol 1,4,5-trisphosphate (IP3) is mediated by activated phosphatidylinositol-specific phospholipase C enzymes.

Reactions catalysed
PIP2(20:4(5Z,8Z,11Z,14Z)/18:0) => Inositol 1,4,5-trisphosphate + DG(18:0/20:4(5Z,8Z,11Z,14Z)/0:0)
phosphatidylinositol 4,5-bisphosphate + Water => 1,2-Diacyl-sn-glycerol + Inositol 1,4,5-trisphosphate
PIP2(18:1(11Z)/20:3(8Z,11Z,14Z)) => Inositol 1,3,4-trisphosphate + DG(16:0/20:4(5Z,8Z,11Z,14Z)/0:0)

Regulation
[Guanine nucleotide-binding protein G(q):Guanosine triphosphate] activates (+) Phospholipase C, beta 1
[Guanosine triphosphate:Gαq] activates (+) Phospholipase C, beta 1
Succinate receptor 1 activates (+) Phospholipase C, beta 1